Regulated operon: yrkO
Species: Bacillus subtilis 168
Database: DBTBS 4.1

Genes
Genes Synonyms Direction Genome position Function COG ID
yrkO
+ 2705398..2706615 COG2311S

Operon evidence: Genome analysis
Reference: Ogura M, et al. (2008)

Promoters

Binding factor Regulation Location Absolute position Binding seq.(cis-element) Experimental evidence
YrkP Positive -114:-86 2705219..2705246 CGTAAATCTTAACAATTTATGAAAGCTG Ogura M, et al. (2008): GS FT RG
YrkP Positive -82:-45 2705251..2705288 TCGCCACAAATTTGTCACATTTTCTAAAAAAAATGATG Ogura M, et al. (2008): GS FT RG
YrkP Positive -41:-18 2705292..2705315 CTTCATAAATTGTTAAGATTCGGT Ogura M, et al. (2008): GS FT RG
SigA Promoter -50:+10 2705283..2705342 ATGATGACTCTTCATAAATTGTTAAGATTCGGTCTTTATATTTATCCATTGTAAGGCTCA Ogura M, et al. (2008): PE

Terminator

Terminator sequence Absolute position Position from stop codon Free energy [kcal/mol] Downstream of
GATTGCATGACTTCAAATTAGTGTTGTTGAATGAAGCGGGCATTAAACGGACAGATTTGATATATGGACTAGTTATTTTTATATCATTTA
>>>>>>>>>>>>>>>>>>>>>>>>>>>>>>>>>       <<<<<<<<<<<<<<<<<<<<<<<<<<<<<<<<<<
2706628..2706701
13..86
-19.0
yrkO
